Selenocysteinyl-tRNA(Sec) biosynthesis in Caldanaerobacter subterraneus subsp. tengcongensis (strain DSM 15242 / JCM 11007 / NBRC 100824 / MB4) (Thermoanaerobacter tengcongensis)

Class: Aminoacyl-tRNA biosynthesis

Sub-pathway: L-seryl-tRNA(Sec) from L-serine and tRNA(Sec)
Step 1 of 1: Serine--tRNA ligase, gene serS (TTE0025), UniProt Q8RDJ5, EC 6.1.1.11
  tRNA(Ser) + L-serine + ATP = L-seryl-tRNA(Ser) + AMP + diphosphate + H(+) [RHEA:12292]
  tRNA(Sec) + L-serine + ATP = L-seryl-tRNA(Sec) + AMP + diphosphate + H(+) [RHEA:42580]
  Location: Cytoplasm
  Evidence for the pathway: by sequence model

Sub-pathway: selenocysteinyl-tRNA(Sec) from L-seryl-tRNA(Sec) (bacterial route)
Step 1 of 1: L-seryl-tRNA(Sec) selenium transferase, gene selA (TTE1872), UniProt Q8R8W4, EC 2.9.1.1
  L-seryl-tRNA(Sec) + selenophosphate + H(+) = L-selenocysteinyl-tRNA(Sec) + phosphate [RHEA:22728]
  Cofactors: pyridoxal 5'-phosphate
  Location: Cytoplasm
  Evidence for the pathway: by sequence model
